MNXR157926: Lumped glycosyltransferase reactions: acetyl-glucosamine transferase, fucose transferase, galactose transferase

Reaction: Periplasmic O antigen group O:13 repeat unit on undecaprenyl diphosphate carrier (MNXM1094398) + 2 UDP (MNXM1102128) + GDP (MNXM1103285) = UDP-N-acetyl-alpha-D-galactosamine (MNXM1100890) + UDP-alpha-D-galactose (MNXM1104754) + Undecaprenyl diphospho N-acetyl-glucosamine (MNXM1363753) + GDP-L-fucose (MNXM1364175)
Not balanced or not checked.
Compounds:
- Periplasmic O antigen group O:13 repeat unit on undecaprenyl diphosphate carrier (MNXM1094398; biggM:udcpdpglcnac_a1_3_galnac_b1_3_gal_a1_2_fuc)
- UDP (MNXM1102128; chebi:58223), C9H11N2O12P2, charge -3, SMILES O=C1C=CN([C@@H]2O[C@H](COP(=O)([O-])OP(=O)([O-])[O-])[C@@H](O)[C@H]2O)C(=O)N1
- GDP (MNXM1103285; chebi:58189), C10H12N5O11P2, charge -3, SMILES NC1=NC2=C(N=CN2[C@@H]2O[C@H](COP(=O)([O-])OP(=O)([O-])[O-])[C@@H](O)[C@H]2O)C(=O)N1
- UDP-N-acetyl-alpha-D-galactosamine (MNXM1100890; chebi:67138), C17H25N3O17P2, charge -2, SMILES CC(=O)N[C@H]1[C@@H](OP(=O)([O-])OP(=O)([O-])OC[C@H]2O[C@@H](N3C=CC(=O)NC3=O)[C@H](O)[C@@H]2O)O[C@H](CO)[C@H](O)[C@@H]1O
- UDP-alpha-D-galactose (MNXM1104754; chebi:66914), C15H22N2O17P2, charge -2, SMILES O=C1C=CN([C@@H]2O[C@H](COP(=O)([O-])OP(=O)([O-])O[C@H]3O[C@H](CO)[C@H](O)[C@H](O)[C@H]3O)[C@@H](O)[C@H]2O)C(=O)N1
- Undecaprenyl diphospho N-acetyl-glucosamine (MNXM1363753; biggM:unaga), C63H103NO12P2, charge -2, SMILES CC(=O)NC1C(OP(=O)([O-])OP(=O)([O-])OCC=C(C)CCC=C(C)CCC=C(C)CCC=C(C)CCC=C(C)CCC=C(C)CCC=C(C)CCC=C(C)CCC=C(C)CCC=C(C)CCC=C(C)C)OC(CO)C(O)C1O
- GDP-L-fucose (MNXM1364175; chebi:17009), C16H25N5O15P2, charge 0, SMILES C[C@@H]1OC(OP(=O)(O)OP(=O)(O)OC[C@H]2O[C@@H](N3C=NC4=C3N=C(N)NC4=O)[C@H](O)[C@@H]2O)[C@@H](O)[C@H](O)[C@@H]1O

The same reaction in each source database:
- BiGG GTLOA13 (Lumped glycosyltransferase reactions: acetyl-glucosamine transferase, fucose transferase, galactose transferase): GDP C10H12N5O11P2 + 2 UDP C9H11N2O12P2 + Periplasmic O antigen group O:13 repeat unit on undecaprenyl diphosphate carrier = GDP-L-fucose + UDPgalactose + Undecaprenyl diphospho N-acetyl-glucosamine + UDP-N-acetyl-D-galactosamine
